Levodopa
organism not stated, Comparative Toxicogenomics Database, MeSH D007980

Levodopa results in decreased activity of protein:
- GLRX, TXN (PMID 21815648)

Interactions in context:
- Levodopa affects the reaction [[APP protein modified form binds to Copper] which results in increased chemical synthesis of Hydrogen Peroxide] (PMID 12192006)
- [entacapone results in decreased activity of COMT protein] which results in increased abundance of Levodopa (PMID 12588639)
- DDC protein results in decreased degradation of Levodopa (PMID 11445284)

Effects on cell and tissue processes:
- Levodopa results in increased apoptotic process, in Neurons (PMID 9633686)
- Levodopa results in increased response to oxidative stress (PMID 9633686)
